Reaction: 2',4'-Dihydroxychalcone <-> 7-Hydroxyflavanone (SABIO-RK)
MetaNetX Reaction: MNXR132078

Medicago sativa: enzyme. Source: Reaction mechanism of chalcone isomerase. pH dependence, diffusion control, and product binding differences (PMID 11698411).
  2',4'-Dihydroxychalcone => 7-Hydroxyflavanone
Medicago sativa: chalcone isomerase (EC 5.5.1.6), CHI1 (P28012). Source: Reaction mechanism of chalcone isomerase. pH dependence, diffusion control, and product binding differences (PMID 11698411).
  2',4'-Dihydroxychalcone => 7-Hydroxyflavanone; rate law Michaelis-Menten; recombinant; pH 7.5, 25 °C; Km(2',4'-Dihydroxychalcone) 2.27e-05 ± 4.5e-06 M, kcat/Km(2',4'-Dihydroxychalcone) 5.54e+05 M^-1 s^-1, concentration(2',4'-Dihydroxychalcone) 2e-06 to 5e-05 M, kcat 12.58 ± 0.55 s^-1
Medicago sativa: chalcone isomerase (EC 5.5.1.6), CHI1 (P28012). Source: Role of hydrogen bonds in the reaction mechanism of chalcone isomerase (PMID 11955065).
  2',4'-Dihydroxychalcone => 7-Hydroxyflavanone
  values for mutant T48S, pH 7.5, 25.0 °C: Km(2',4'-Dihydroxychalcone) 4.1e-05 M, kcat(2',4'-Dihydroxychalcone) 8.65 s^-1, kcat/Km(2',4'-Dihydroxychalcone) 1.97e+05 M^-1 s^-1
  values for mutant T48A, pH 7.5, 25.0 °C: Km(2',4'-Dihydroxychalcone) 1.5e-05 M, kcat(2',4'-Dihydroxychalcone) 0.01783 s^-1, kcat/Km(2',4'-Dihydroxychalcone) 1190 M^-1 s^-1
  values for mutant Y106F, pH 7.5, 25.0 °C: Km(2',4'-Dihydroxychalcone) 3.46e-05 M, kcat(2',4'-Dihydroxychalcone) 0.5683 s^-1, kcat/Km(2',4'-Dihydroxychalcone) 1.64e+04 M^-1 s^-1
  values for mutant N113A, pH 7.5, 25.0 °C: Km(2',4'-Dihydroxychalcone) 1.74e-05 M, kcat(2',4'-Dihydroxychalcone) 4.733 s^-1, kcat/Km(2',4'-Dihydroxychalcone) 2.72e+05 M^-1 s^-1
  values for mutant T190A, pH 7.5, 25.0 °C: Km(2',4'-Dihydroxychalcone) 1.92e-05 M, kcat(2',4'-Dihydroxychalcone) 2.933 s^-1, kcat/Km(2',4'-Dihydroxychalcone) 1.53e+05 M^-1 s^-1